MNXR203944: reaction in the MetaNetX namespace

Reaction: 3-hydroxyanthranilate + O2 = cis,cis-2-amino-3-(3-oxoprop-1-enyl)but-2-enedioate
Mass and charge balanced.

The same reaction in each source database:
- VMH 3HAO: O2 + 3-hydroxyanthranilate => h + cis,cis-2-amino-3-(3-oxoprop-1-enyl)but-2-enedioate
